LIFR
Organism: Homo sapiens
Source: CellChatDB complex, pathway

Members (4):
1. CLCF1, CNTF, CTF1, LIF